Automatic matches of the figure's words to Homo sapiens gene names (unchecked): PTEN, TSC2, TSC1, RHEB, MAP4K3

Caption: In Drosophila, amino acids, sugars, and fats control the release of insulin-like–peptides (ILPs), which bind the insulin receptor homolog (InR). Downstream signaling is mediated by insulin receptor substrate (Chico) binding to InR, followed by recruitment of phosphoinositide-3-kinase (PI3K), which leads to enzymatic conversion of phosphatidylinositol (3,4)-bisphosphate (PIP2) to PIP3. Akt kinase recognizes PIP3 to control cell proliferation and growth. TOR kinase can also be regulated by the availability of extracellular amino acids which enter the cell via Slimfast. TOR kinase activation leads to phosphorylation of effectors such as S6 kinase, which stimulates protein translation and cellular growth.
Paper: Evolutionary responses of Drosophila melanogaster under chronic malnutrition. Muhammad Ahmad, et al. Front Ecol Evol. 2018 Apr;6:47. PMC6613812, Figure 1
Pathway figure: PI3K/Akt pathway plays a central role in nutrient-mediated cell proliferation and growth
